(4S,6S)-cis-Carveol (cpd08262) in ModelSEED biochemistry

formula C10H16O, charge 0, mass 152.0; SMILES C=C(C)[C@H]1CC=C(C)[C@@H](O)C1; InChIKey BAVONGHXFVOKBV-UWVGGRQHSA-N

Synonyms: (+)-(4S,6S)-cis-carveol; (+)-cis-carveol; (1S,5S)-2-methyl-5-(prop-1-en-2-yl)cyclohex-2-en-1-ol; (1S,5S)-carveol; (4S,6S)-p-mentha-1,8-dien-6-ol

KEGG C11408; MetaCyc CPD-10052; ChEBI 232

Formed in:
- NADPH + (R)-(+)-Citronellal => NADP + 3 H+ + (4S,6S)-cis-Carveol (rxn35854, EC 1.1.1.71)
- NADH + (R)-(+)-Citronellal => NAD + 3 H+ + (4S,6S)-cis-Carveol (rxn35855, EC 1.1.1.71)
- NADPH + (S)-(-)-Citronellal => NADP + 3 H+ + (4S,6S)-cis-Carveol (rxn35856, EC 1.1.1.71)
- NADH + (S)-(-)-Citronellal => NAD + 3 H+ + (4S,6S)-cis-Carveol (rxn35857, EC 1.1.1.71)
- NADPH + Decanal => NADP + 5 H+ + (4S,6S)-cis-Carveol (rxn35858, EC 1.1.1.71)
- NADH + Decanal => NAD + 5 H+ + (4S,6S)-cis-Carveol (rxn35859, EC 1.1.1.71)
- NADPH + Geranial => NADP + H+ + (4S,6S)-cis-Carveol (rxn35860, EC 1.1.1.71)
- NADH + Geranial => NAD + H+ + (4S,6S)-cis-Carveol (rxn35861, EC 1.1.1.71)
Consumed in:
- (4S,6S)-cis-Carveol => 2 H+ + Carvol (rxn04241)
- 2,6-dichloroindophenol + (4S,6S)-cis-Carveol => Reduced 2,6-Dichlorophenolindophenol + (+)-(S)-Carvone (rxn25544)
- NADP + H+ + (4S,6S)-cis-Carveol <=> NADPH + 4-isopropylcyclohexenecarbaldehyde (rxn35852, EC 1.1.1.71)
- NAD + H+ + (4S,6S)-cis-Carveol <=> NADH + 4-isopropylcyclohexenecarbaldehyde (rxn35853, EC 1.1.1.71)
- (4S,6S)-cis-Carveol => 2 H+ + (+)-(S)-Carvone (rxn39693)
- NAD + (4S,6S)-cis-Carveol <=> NADH + H+ + (+)-(S)-Carvone (rxn49711)
- (4S,6S)-cis-Carveol + a mycofactocinone <=> (+)-(S)-Carvone + a mycofactocinol (rxn59046)